Betulinic Acid
organism not stated, Comparative Toxicogenomics Database, MeSH D000094062

Betulinic Acid results in increased activity of protein:
- CASP3 (PMID 20026015)

Betulinic Acid analog results in decreased activity of protein:
- TOP2A (PMID 28254521)

Betulinic Acid results in decreased susceptibility to protein:
- VEGFA (PMID 20026015)

Interactions in context:
- Betulinic Acid inhibits the reaction [TNF protein results in increased expression of ACTA2 protein] (PMID 22285267)
- Betulinic Acid promotes the reaction [TNF protein results in decreased expression of CASP3 protein] (PMID 22285267)
- Betulinic Acid promotes the reaction [TNF protein results in increased expression of CASP3 protein modified form] (PMID 22285267)
- Betulinic Acid inhibits the reaction [TNF protein results in decreased expression of MMP13 protein] (PMID 22285267)
- Betulinic Acid inhibits the reaction [TNF protein affects the localization of and results in increased phosphorylation of and results in increased activity of RELA protein] (PMID 22285267)
- Betulinic Acid inhibits the reaction [TNF protein results in increased expression of TIMP1 protein] (PMID 22285267)
- Betulinic Acid inhibits the reaction [TNF protein results in increased expression of TLR4 protein] (PMID 22285267)
